BioModels BIOMD0000000710: Hernandez-Vargas2012 - Innate immune system dynamics to Influenza virus

Organism: Homo sapiens; Influenza A virus
Publication: doi:10.3182/20120829-3-hu-2029.00029
Annotated as: EFO:0001669, PW:0000234

Compartments: Lung (size 1) BTO:0000763

Species
- Healthy Epithelial cells (U_H): symbol U_H; initial 5e+08; BTO:0000414
- Partially infected Epithelial cells (U_E): symbol U_E; initial 0; BTO:0000152; BTO:0000414. Partially infected cells
- Infected Epithelial cells (U_I): symbol U_I; initial 0; BTO:0000152; BTO:0000414
- Resistant Epithelial cells (U_R): symbol U_R; initial 0; BTO:0000414
- Viral Load (V): symbol V; initial 0.001
- Interferon (IFN): symbol IFN; initial 0; UniProt P01562 IFNA1; UniProt P01574 IFNB1. Only alpha and beta interferons take part in thi process.
- Natural Killers (K): symbol K; initial 800000; BTO:0000914

Reactions
1. Proliferation of Healthy Epithelial cells: (nothing) => Healthy Epithelial cells (U_H)
   rate = compartment * Constant_flux__irreversible(S_H)
   NCIT:C61408
2. Partial infection of Healthy Epithelial cells: Healthy Epithelial cells (U_H) => Partially infected Epithelial cells (U_E)
   modifier: Viral Load (V) (raises the rate)
   rate = compartment * Function_for_Reaction_2(k_I, U_H, V)
   NCIT:C128320
3. Healthy Epithelial cells becoming resistant: Healthy Epithelial cells (U_H) => Resistant Epithelial cells (U_R)
   modifier: Interferon (IFN) (raises the rate)
   rate = compartment * Function_for_Reaction_3(k_R, U_H, IFN)
4. Death of Healthy Epithelial cells: Healthy Epithelial cells (U_H) => (nothing)
   rate = compartment * delta_H * U_H
5. Infection of partially infected Epithelial cells: Partially infected Epithelial cells (U_E) => Infected Epithelial cells (U_I)
   rate = compartment * k_E * U_E
   NCIT:C128320
6. Death of partially infected Epithelial cells caused by Natural Killers: Partially infected Epithelial cells (U_E) => (nothing)
   modifier: Natural Killers (K) (raises the rate)
   rate = compartment * Function_for_Reaction_6(q_K, U_E, K)
7. Death of Infected Epithelial cells: Infected Epithelial cells (U_I) => (nothing)
   rate = compartment * delta_I * U_I
8. Death of infected Epithelial cells caused by Natural Killers: Infected Epithelial cells (U_I) => (nothing)
   modifier: Natural Killers (K) (raises the rate)
   rate = compartment * Function_for_Reaction_8(q_K, U_I, K)
9. Death of Resistant Epithelial cells: Resistant Epithelial cells (U_R) => (nothing)
   rate = compartment * delta_R * U_R
10. Release of Virus from Infected Epithelial cells: (nothing) => Viral Load (V)
   modifier: Infected Epithelial cells (U_I) (raises the rate)
   rate = compartment * Function_for_Reaction_10(p_V, U_I)
   GO:0019076
11. Degradation of Virus: Viral Load (V) => (nothing)
   rate = compartment * delta_V * V
12. Production of Interferons: (nothing) => Interferon (IFN)
   modifier: Infected Epithelial cells (U_I) (raises the rate)
   rate = compartment * Function_for_Reaction_12(a_I, U_I)
   NCIT:C61408
13. Degradation of Interferons: Interferon (IFN) => (nothing)
   rate = compartment * delta_IFN * IFN
14. Proliferation of Natural KIllers: (nothing) => Natural Killers (K)
   rate = compartment * Constant_flux__irreversible(S_K)
   NCIT:C61408
15. Recruitment of Natural Killers from the Blood to the lungs: (nothing) => Natural Killers (K)
   modifier: Infected Epithelial cells (U_I) (raises the rate)
   rate = compartment * Function_for_Reaction_15(phi_K, U_I)
16. Death of Natural Killers: Natural Killers (K) => (nothing)
   rate = compartment * delta_K * K

Rules and equations
- S_H = Metabolite_0_0 * delta_H
- S_K = Metabolite_6_0 * delta_K

Functions
- Constant_flux__irreversible(v) = v
- Function_for_Reaction_2(k_I, U_H, V) = k_I * U_H * V
- Function_for_Reaction_3(k_R, U_H, IFN) = k_R * U_H * IFN
- Function_for_Reaction_6(q_K, U_E, K) = q_K * U_E * K
- Function_for_Reaction_8(q_K, U_I, K) = q_K * U_I * K
- Function_for_Reaction_10(p_V, U_I) = p_V * U_I
- Function_for_Reaction_12(a_I, U_I) = a_I * U_I
- Function_for_Reaction_15(phi_K, U_I) = phi_K * U_I

Parameters
k_I = 0.003; k_R = 7; k_E = 0.5; q_K = 3e-06; phi_K = 0.001; a_I = 3e-06; p_V = 0.01; delta_H = 0.01; delta_I = 0.01; delta_R = 0.01; delta_IFN = 4; delta_K = 0.04
delta_V = 5.2; Metabolite_0_0 (Initial for Healthy Epithelial cells (U_H)) = 5e+08; Metabolite_6_0 (Initial for Natural Killers (K)) = 800000

Initial assignments
- Metabolite_0_0 = U_H
- Metabolite_6_0 = K